Organism: Saccharomyces cerevisiae S288C
EC: 5.4.99.7

Reactions catalysed
(S)-2,3-Epoxysqualene => Lanosterol

Function
Catalyzes the cyclization of (S)-2,3 oxidosqualene to lanosterol, a reaction that forms the sterol nucleus.

Enzyme or complex: Lanosterol synthase (ERG7, UniProt P38604)